Relations of Homo sapiens KCNA10 in Comparative Toxicogenomics Database, through Pathway Commons
This database curates links between chemicals and genes. Its gene-to-gene pairs are inferred by rule, often only because both genes are linked to the same chemical, so the cited papers may not show a direct effect.

KCNA10 is affected by 4-aminopyridine [PMID 10836990]; Arsenic [PMID 25304211]; CGP 52608 [PMID 28238834]; Resveratrol [PMID 23557933]; Verapamil [PMID 10836990]; aflatoxin B1 [PMID 27153756]; barium(0) [PMID 10836990]; benzo[a]pyrene [PMID 27901495]; pimozide [PMID 10836990]; sodium arsenite [PMID 28589171].
KCNA10 is in a complex with RORA.